SoxR regulon
Oceanicaulis alexandrii HTCC2633, RegPrecise 3

Biological process: Superoxide stress response
Effector: Paraquat
Regulator family: MerR
Regulator locus tag: OA2633_12050
Regulog: SoxR - Rhodobacterales
Regulator type: Transcription factor
Regulation mode: activator (repressor)
Size: 2 genes in 2 operons
Method: comparative genomics reconstruction; positions are relative to the first gene's start codon

Regulated operons:
Operon OA2633_12045
  Site: ATCTCAAGTTAGCTTGAGAA at -63 (score 6.3)
  OA2633_12045: hypothetical protein
Operon soxR
  Site: TTCTCAAGCTAACTTGAGAT at -54 (score 6.3)
  soxR (OA2633_12050): Redox-sensitive transcriptional activator, MerR family
